Reaction: adenylyl selenate + 2 Cytochrome c2 = selenite + 2 H(+) + AMP + 2 Cytochrome c3
Mass and charge balanced.
Compounds:
- adenylyl selenate (MNXM1103323; chebi:2485), C10H14N5O10PSe, charge 0, SMILES NC1=NC=NC2=C1N=CN2[C@@H]1O[C@H](COP(=O)(O)O[Se](=O)(=O)O)[C@@H](O)[C@H]1O
- Cytochrome c2 (MNXM731962; seedM:cpd00110), C42H42FeN8O8S2*4, charge -2, SMILES [*]NC(=O)[C@H](CSC(C)C1=C(C)C2=N/C1=C\C1=C(C)C(CCC(=O)[O-])=C3/C=C4\N=C(/C=C5/C(C)=C(C(C)SC[C@H](NC([*])=O)C(=O)N[*])/C(=C/2)N5[Fe]N13)C(C)=C4CCC(=O)[O-])NC([*])=O
- selenite (MNXM1157; chebi:18212), O3Se, charge -2, SMILES O=[Se]([O-])[O-]
- H(+) (MNXM1; mnx:PROTON), H, charge 1, SMILES [H+]
- AMP (MNXM728294; chebi:456215), C10H12N5O7P, charge -2, SMILES NC1=NC=NC2=C1N=CN2[C@@H]1O[C@H](COP(=O)([O-])[O-])[C@@H](O)[C@H]1O
- Cytochrome c3 (MNXM731953; seedM:cpd00109), C42H42FeN8O8S2*4, charge -1, SMILES [*]NC(=O)[C@H](CSC(C)C1=C(C)C2=N/C1=C\C1=C(C)C(CCC(=O)[O-])=C3/C=C4\N=C(/C=C5/C(C)=C(C(C)SC[C@H](NC([*])=O)C(=O)N[*])/C(=C/2)N5[Fe+]N13)C(C)=C4CCC(=O)[O-])NC([*])=O

The same reaction in each source database:
- ModelSEED: AMP + 2 Cytochrome c3+ + Selenite = 2 Cytochrome c2+ + Adenylylselenate

Names: AMP,sulfite:(acceptor) oxidoreductase; R04927; adenylyl-sulfate reductase
EC numbers: 1.8.99.2 (adenylyl-sulfate reductase)
Source identifiers: ModelSEED rxn13994
MetaNetX MNXR151857
